The major cell signaling pathways by resveratrol and/or curcumin in melanoma
An Update on the Role of Dietary Phytochemicals in Human Skin Cancer: New Insights into Molecular Mechanisms. Salman Ul Islam, et al. Antioxidants (Basel). 2020 Oct;9(10):916. PMC7600476, F3

Regulation of the major cell signaling pathways by resveratrol and/or curcumin in melanoma. The four pathways regulated by these drugs include MAPK, PI3K/AKT, WNT/β-catenin, and the CDKN2/CDK4 tumor-suppressive pathway. Upon activation, these pathways lead to apoptosis, survival, proliferation, and angiogenesis.

Possible Homo sapiens genes, matched automatically to the figure's text: CTNNB1, BRAF, BCL2, BAX, PTEN, MDM2, MTOR, STAT3
Possible Mus musculus genes, matched automatically to the figure's text: Ctnnb1, ras, Braf, Bcl2, Bax, Pten, Mdm2, Mtor, Stat3
